Inhibition, 4-hydroxyphenyl-pyruvate dioxygenase (HPPD) enzyme leads to Increased, Plasma tyrosine
Key event relationship 775, AOP-Wiki
Upstream event: Inhibition, 4-hydroxyphenyl-pyruvate dioxygenase (HPPD) enzyme
Downstream event: Increased, Plasma tyrosine

Part of:
- HPPD inhibition leading to corneal papillomas and carcinomas (in rat) (AOP 114)